Apoptosis and Ros production after discs damage
Drosophila as a Model System to Study Cell Signaling in Organ Regeneration. Sara Ahmed-de-Prado, et al. Biomed Res Int. 2018;2018:7359267. PMC5884440, F2

Signaling network promoting apoptosis and Ros production after discs damage. Damage causes the activation of different signals that lead to apoptosis and high levels of Ros accumulation in dying cells. The function of Duox leads to extracellular Ros production that is responsible for hemocyte recruitment and promotes the activation of different signaling pathways in surrounding cells. Hemocytes secrete Eiger, which activates JNK pathway in the adjacent cells. Apoptotic cells produce also different signals that influence surrounding cells.

Possible Drosophila melanogaster genes, matched automatically to the figure's text: mol, moi, Duox, tkv, hid, wg, Stat92E, Med, Diap1, dpp, Dronc, Drice, depl
